Ampicillin hydrate (JP19)
KEGG drug D01251
Also called: Ampicillin trihydrate; Amcill (TN)

## Properties
  Formula: C16H19N3O4S. 3H2O
  Exact mass: 403.1413
  Mol weight: 403.45

## Efficacy
  Antibacterial, Cell wall biosynthesis inhibitor

## Diseases
  Gonorrhea

## Targets
  penicillin binding protein

## Pathways of the targets
  Peptidoglycan biosynthesis (ko00550)

## Class
  Antibacterial
  DG01710  beta-Lactam antibiotic
  DG01713  Penicillin skeleton group
  DG01480  Penicillin
  DG01780  Extended spectrum penicillin

## Classification
  Anatomical Therapeutic Chemical (ATC) classification > J ANTIINFECTIVES FOR SYSTEMIC USE > J01 ANTIBACTERIALS FOR SYSTEMIC USE > J01C BETA-LACTAM ANTIBACTERIALS, PENICILLINS > J01CA Penicillins with extended spectrum > J01CA01 Ampicillin
  Anatomical Therapeutic Chemical (ATC) classification > S SENSORY ORGANS > S01 OPHTHALMOLOGICALS > S01A ANTIINFECTIVES > S01AA Antibiotics > S01AA19 Ampicillin
  USP drug classification > Antibacterials > Beta-lactam, Penicillins > Ampicillin
  Therapeutic category of drugs in Japan > 6  Agents against pathologic organisms and parasites > 61  Antibiotics > 613  Acting mainly on gram-positive and gram-negative bacteria > 6131  Penicillins
  Drug groups > Antibacterial > DG01710  beta-Lactam antibiotic > DG01713  Penicillin skeleton group > DG01480  Penicillin > DG00517  Ampicillin
  Drug groups > Antibacterial > DG01780  Extended spectrum penicillin > DG00517  Ampicillin
  Drug classes > Antibacterial > DG01480  Penicillin
  Antimicrobials > Antibacterials > Cell wall biosynthesis inhibitor, beta-lactam > Extended spectrum penicillin
  Drugs listed in the Japanese Pharmacopoeia > Chemicals

## Comment
  Therapeutic category: 6131
  ATC code: J01CA01 S01AA19
  Chemical structure group: DG00517
  Product (DG00517): D01251<JP/US> D02119<JP/US>
  Product (mixture): D02502<JP>

## Cross-references
  CAS: 7177-48-2
  PubChem: 7848314
  ChEBI: 31209
  LigandBox: D01251
  J-GLOBAL: J1.587.797I
